Category: Hereditary Sensory Radicular Neuropathy
Organism: Homo sapiens
Source: DisGeNet, disease

Members (4):
1. DNMT1, NGF, NTRK1, RETREG1